GINsim logical model, repository karenunez/logical_model_tolDC: IL10_03jul2022


Species
- IL-10: symbol IL10; levels 0-1; fixed. IL-10 homodimers bind to the extracellular portion of the IL-10R receptor.
- IL10R: levels 0-1. After the union of IL-10 homodimers, the recruitment of Jak1 and its subsequent phosphorylation by the alpha chain is triggered, while Tyk2 is recruited and similarly phosphorylated by the beta chain.
- JAK1: levels 0-1. The phosphorylation of the Jak1/Tyk2 complex will mediate the phosphorylation of STAT3..
- Tyk2: levels 0-1. Phosphorylation of the Jak1/Tyk2 complex will mediate STAT3 phosphorylation..
- STAT3: levels 0-1. Once STAT3 is activated and phosphorylated, it causes a translocation of its homodimers to the nucleus where they bind to STAT binding elements and induce the expression of genes that respond to STAT3. These include suppressor of cytokine signaling 3 (SOCS-3), IL-1 receptor antagonist, transcription factors such as Bcl3.  It also inhibits the expression of genes that respond to IL-4 and IL-13 (il4 and il13 activate stat6) by suppressing STAT6 activation.
- NFkB: levels 0-1. Activates the transcription of genes that code for cytokines such as IL-1B and TNFa and is involved in the production of other inflammatory cytokines such as interferon gamma (IFN-γ), IL-6, IL-2, and IL-8.
- STAT6: levels 0-1. STAT6 is able to downregulate IL-10 production and promote IL-12 production.
- TCF7L2: levels 0-1. wnt signaling
- TFCP2L1: levels 0-1. STAT3 activates TFCP2L1
- IRF8: levels 0-1
- CEBPB: levels 0-1. Active in inflamatory response
- GAL4: levels 0-1
- SOCS3: levels 0-1. SOCS-3 inhibits NFkB translocation into the nucleus and the associated induction of proinflammatory gene expression.  SOCS-3 also mediates Jak1 inhibition, resulting in feedback inhibition of the JAK1/Tyk2/STAT3 pathway  Other gene products that respond to STAT3 gene expression inhibit TLR4 signaling at the level of IRAK and TRAF6
- NFkBp50p50: levels 0-1. IL-10 promotes nuclear translocation of NF-kB-p50 / p50, promotes IL-10 expression in association with Bcl3. NFKB is thought to be activated by an IL10 receptor signaling pathway.
- IL1RN: levels 0-1. IL-1RN is a decoy protein that binds to the IL-1 receptor, blocking proinflammatory signaling normally initiated by IL-1β binding to this receptor
- IL1R: levels 0-1. Once IL-1 binds to IL-1R, it triggers a cascade of kinases that produce a strong proinflammatory signal that leads to NFκB activation..
- Bcl3: levels 0-1. Together with NFkBp50p50 it will promote the expression of IL-10. It has been seen that it inhibits the expression of TNF-a by inhibiting NFkBNFkB
- INFsig: levels 0-1. The production of proinflammatory cytokines (IL-1β, IL-6, tumor necrosis factor alpha) and the expression of both MHC II and costimulatory molecules (CD80, CD83, CD86) are increased.
- IL12: levels 0-1. PRO INFLAMATORY CYTOKINE
- IL6: levels 0-1. PRO INFLAMATORY CYTOKINES
- TNF: levels 0-1. PRO INFLAMATORY CYTOKINES
- IL10_gene: levels 0-1. Inhibits TH1 cell differentiation by reducing IL2, IL12, and INFy, limits effector T cell function by suppressing TNFa, IL1B, and IL6.
- C1QA: levels 0-1. ANTI-INFLAMATORY
- THBS1: levels 0-1. ANTI-INFLAMATORY
- CCR5: levels 0-1. CHEMOKINES
- CCR7: levels 0-1. CHEMOKINES
- CXCR4: levels 0-1. CHEMOKINES
- CCL22: levels 0-1. CHEMOKINES
- CXCL1: levels 0-1. CHEMOKINES
- ALDH2: levels 0-1. METABOLIC CONTROL
- ICOSLG: levels 0-1. IMMUNOMODULATORY MOLECULES
- CTLA4: levels 0-1. IMMUNOMODULATORY MOLECULES
- IL1B: levels 0-1. PRO INFLAMATORY CYTOKINES
- CD80: levels 0-1. DC MATURATION
- CD86: levels 0-1. DC MATURATION
- HLA_DR: levels 0-1
- IDO1: levels 0-1. METABOLIC CONTROL
- HMOX1: levels 0-1. METABOLIC CONTROL
- ARG1: levels 0-1. METABOLIC CONTROL
- CCL18: levels 0-1. CHEMOKINES
- BTLA: levels 0-1. IMMUNOMODULATORY MOLECULES
- PDCD1: levels 0-1. IMMUNOMODULATORY MOLECULES
- ERK: levels 0-1
- FASLG: levels 0-1. IMMUNOMODULATORY MOLECULES
- CD40: levels 0-1. DC MATURATION

Logical rules
- IL10R: level 1 if IL10; otherwise 0
   inputs: IL-10 (activates)
   PMID 29616018
- JAK1: level 1 if IL10R and not SOCS3; otherwise 0
   inputs: SOCS3 (inhibits), IL10R (activates)
   PMID 29616018
- Tyk2: level 1 if IL10R; otherwise 0
   inputs: IL10R (activates)
   PMID 29616018
- STAT3: level 1 if Tyk2 or JAK1; otherwise 0
   inputs: JAK1 (activates), Tyk2 (activates)
   PMID 29616018
- NFkB: level 1 if IL1R and not Bcl3; otherwise 0
   inputs: Bcl3 (inhibits), IL1R (activates)
- STAT6: level 1 if not STAT3; otherwise 0
   inputs: STAT3 (inhibits)
- TCF7L2: level 1 if TFCP2L1 and not CEBPB and not IRF8; otherwise 0
   inputs: TFCP2L1 (activates), CEBPB (inhibits), IRF8 (inhibits)
- TFCP2L1: level 1 if STAT3; otherwise 0
   inputs: STAT3 (activates)
- IRF8: level 1 if ERK; otherwise 0
   inputs: ERK (activates)
- CEBPB: level 1 if NFkB; otherwise 0
   inputs: NFkB (activates)
- GAL4: level 1 if TFCP2L1 and not CEBPB; otherwise 0
   inputs: TFCP2L1 (activates), CEBPB (inhibits)
- SOCS3: level 1 if STAT3; otherwise 0
   inputs: STAT3 (activates)
- NFkBp50p50: level 1 if IL10; otherwise 0
   inputs: IL-10 (activates)
   PMID 29686676
- IL1RN: level 1 if STAT3; otherwise 0
   inputs: STAT3 (activates)
   PMID 29616018
- IL1R: level 1 if not IL1RN; otherwise 0
   inputs: IL1RN (inhibits)
- Bcl3: level 1 if STAT3; otherwise 0
   inputs: STAT3 (activates)
   PMID 29686676
- INFsig: level 1 if NFkB; otherwise 0
   inputs: NFkB (activates)
   PMID 29616018
- IL12: level 1 if STAT6 and not TFCP2L1 and not GAL4 and not TCF7L2; otherwise 0
   inputs: GAL4 (inhibits), TFCP2L1 (inhibits), STAT6 (activates), TCF7L2 (inhibits)
- IL6: level 1 if CEBPB and not TFCP2L1 and not TCF7L2 and not GAL4; otherwise 0
   inputs: GAL4 (inhibits), TFCP2L1 (inhibits), CEBPB (activates), TCF7L2 (inhibits)
- TNF: level 1 if CEBPB and IRF8 and not TFCP2L1; otherwise 0
   inputs: TFCP2L1 (inhibits), CEBPB (activates), IRF8 (activates)
- IL10_gene: level 1 if NFkBp50p50 and Bcl3 and not STAT6; otherwise 0
   inputs: Bcl3 (activates), NFkBp50p50 (activates), TFCP2L1 (activates), STAT6 (inhibits), TCF7L2 (activates)
- C1QA: level 1 if TFCP2L1 and GAL4 and TCF7L2; otherwise 0
   inputs: GAL4 (activates), TFCP2L1 (activates), TCF7L2 (activates)
- THBS1: level 1 if CEBPB and not TFCP2L1 and not GAL4; otherwise 0
   inputs: GAL4 (activates), TFCP2L1 (activates), CEBPB (inhibits)
- CCR5: level 1 if TFCP2L1 and not CEBPB; otherwise 0
   inputs: TFCP2L1 (activates), CEBPB (inhibits)
- CCR7: level 1 if TFCP2L1 and not CEBPB; otherwise 0
   inputs: GAL4 (activates), TFCP2L1 (activates), CEBPB (inhibits), TCF7L2 (activates)
- CXCR4: level 1 if GAL4; otherwise 0
   inputs: GAL4 (activates)
- CCL22: level 1 if not CEBPB and TFCP2L1 and TCF7L2; otherwise 0
   inputs: TFCP2L1 (activates), CEBPB (inhibits), TCF7L2 (activates)
- CXCL1: level 1 if TFCP2L1 and TCF7L2 and not IRF8; otherwise 0
   inputs: TFCP2L1 (activates), IRF8 (inhibits), TCF7L2 (activates)
- ALDH2: level 1 if TFCP2L1 and GAL4; otherwise 0
   inputs: GAL4 (activates), TFCP2L1 (activates)
- ICOSLG: level 1 if TFCP2L1 and GAL4; otherwise 0
   inputs: GAL4 (activates), TFCP2L1 (activates)
- CTLA4: level 1 if TFCP2L1 and GAL4 and not IRF8; otherwise 0
   inputs: GAL4 (activates), TFCP2L1 (activates), IRF8 (inhibits)
- IL1B: level 1 if CEBPB and not TFCP2L1 and not TCF7L2 and not GAL4; otherwise 0
   inputs: GAL4 (inhibits), TFCP2L1 (inhibits), CEBPB (activates), TCF7L2 (inhibits)
- CD80: level 1 if CEBPB and not TCF7L2; otherwise 0
   inputs: CEBPB (activates), TCF7L2 (inhibits)
- CD86: level 1 if CEBPB and not TCF7L2; otherwise 0
   inputs: CEBPB (activates), TCF7L2 (inhibits)
- HLA_DR: level 1 if CEBPB and not GAL4 and not TCF7L2; otherwise 0
   inputs: GAL4 (inhibits), CEBPB (activates), TCF7L2 (inhibits)
- IDO1: level 1 if TCF7L2 and not CEBPB; otherwise 0
   inputs: CEBPB (inhibits), TCF7L2 (activates)
- HMOX1: level 1 if GAL4 and not IRF8; otherwise 0
   inputs: GAL4 (activates), IRF8 (inhibits)
- ARG1: level 1 if TCF7L2 and not CEBPB; otherwise 0
   inputs: CEBPB (inhibits), TCF7L2 (activates)
- CCL18: level 1 if not IRF8; otherwise 0
   inputs: CEBPB (inhibits), IRF8 (inhibits), TCF7L2 (activates)
- BTLA: level 1 if TCF7L2 and not CEBPB; otherwise 0
   inputs: CEBPB (inhibits), TCF7L2 (activates)
- PDCD1: level 1 if TCF7L2; otherwise 0
   inputs: TCF7L2 (activates)
- ERK: level 1 if not IL10 and not SOCS3; otherwise 0
   inputs: SOCS3 (inhibits), IL-10 (inhibits)
- FASLG: level 1 if not CEBPB; otherwise 0
   inputs: CEBPB (inhibits)
- CD40: level 1 if GAL4 and TCF7L2; otherwise 0
   inputs: GAL4 (activates), TCF7L2 (activates)